Candidapepsin-3 (gene SAP3, UniProt P0CY29, HMDBP14609); also called ACP 3, Aspartate protease 3, Secreted aspartic protease 3

Organism: Candida albicans SC5314
EC: 3.4.23.24
Specific function: Secreted aspartic peptidases (SAPs) are a group of ten acidic hydrolases considered as key virulence factors. These enzymes supply the fungus with nutrient amino acids as well as are able to degrade the selected host's proteins involved in the immune defense. Induces host inflammatory cytokine production in a proteolytic activity-independent way. Plays a role in tissue damage during superficial infection. Moreover, acts toward human hemoglobin though limited proteolysis to generate a variety of antimicrobial hemocidins, enabling to compete with the other microorganisms of the same physiological niche using the microbicidal peptides generated from the host protein.
Domains: Asp (PF00026)

Associated metabolites:
TRYPSINOGEN

Gene Ontology:
Biological process: proteolysis; signal peptide processing; nitrogen compound metabolic process; pathogenesis; protein metabolic process; induction by symbiont of defense-related host calcium ion flux; adhesion of symbiont to host; protein catabolic process; fungal-type cell wall organization
Cellular component: extracellular vesicle; fungal-type cell wall; extracellular region
Molecular function: aspartic-type endopeptidase activity

References:
PMID 15123810, PMID 17419877, PMID 24025428, PMID 9043112, PMID 9841840, PMID 11478679, PMID 20713630, PMID 21646240, PMID 23484407, PMID 23927842, PMID 23262278, PMID 19880183, PMID 17510964